E2-induced pathway in the luminal epithelium that leads to the canonical cell cycle machinery
Estradiol-17β regulates mouse uterine epithelial cell proliferation through insulin-like growth factor 1 signaling. Liyin Zhu, et al. Proc Natl Acad Sci U S A. 2007 Oct 2;104(40):15847-15851. PMC2000402, F5

E2-induced pathway in the luminal epithelium that leads to the canonical cell cycle machinery. The points of inhibition of PPP, SB415285, and LiCl are indicated.

Possible Homo sapiens genes, matched automatically to the figure's text: PIK3CG, PIK3R3, IGF1R, PIK3R4, PIK3CD, PIK3CB, GSK3B, AKT2, AKT1, PIK3CA, PIK3R5, AKT3, PIK3R6
